Curated lipid reactions of one Mycobacterium tuberculosis H37Rv enzyme (SwissLipids):

- 3-oxooctanoyl-CoA + NADPH + H(+) => (3R)-hydroxyoctanoyl-CoA + NADP(+) [RHEA:45846]
- 3-oxododecanoyl-CoA + NADPH + H(+) => (3R)-3-hydroxydodecanoyl-CoA + NADP(+) [RHEA:45850]

Name of this entry: fabG1 (3-oxoacyl-[acyl-carrier-protein] reductase MabA, P9WGT3), Mycobacterium tuberculosis H37Rv.